Ligand: Igsf11
Organism: Mus musculus
Protein name: Immunoglobulin superfamily member 11

Receptors in cell-cell communication lists:
- Vsir (V-type immunoglobulin domain-containing suppressor of T-cell activation): listed by ConnectomeDB2025; inferred from the human pair; PMID 30220083